12-hydroxydodecanoic acid
Homo sapiens, Comparative Toxicogenomics Database, MeSH C031263

12-hydroxydodecanoic acid binds to protein:
- ADH5 (PMID 12196016)

Interactions in context:
- ADH5 protein results in increased oxidation of 12-hydroxydodecanoic acid (PMID 19428350)
- 2-chloro-5-nitrobenzanilide inhibits the reaction [CYP4V2 protein results in increased chemical synthesis of 12-hydroxydodecanoic acid] (PMID 28729181)
- CYP4V2 protein results in increased chemical synthesis of 12-hydroxydodecanoic acid (PMID 28729181)
